Exchange and demand reactions in Streptomyces albus J1074
Subsystem of Salb-GEM, a genome-scale metabolic model of Streptomyces albus J1074. It holds 217 reactions.

Boundary reactions, cytoplasm, leaves the system: 2-(Hydroxymethyl)phenol; 3,3'-biflaviolin; 3,8'-biflaviolin; Acetone; E-3-carboxy-2-pentenedioate 6-methyl ester; adenosylhopane; Albaflavenone; Dialuric acid; L-ectoine; Geosmin; (-)-Germacrene D; methylenomycin A; methylenomycin B; mycothiol (reduced); Biomass: total.

Boundary reactions, extracellular, leaves the system: 1,4-alpha-D-glucan; 1,5-Diaminopentane; 1-alpha-D-Galactosyl-myo-inositol; 2',3'-Cyclic AMP; 2',3'-Cyclic CMP; 2',3'-Cyclic GMP; 2',3'-Cyclic UMP; meso-2,6-Diaminoheptanedioate; 2-Dehydro-3-deoxy-D-gluconate; 3'-AMP; 3'-cmp; 3'-GMP; 3'-UMP; 4-Aminobutanoate; 5-Dehydro-D-gluconate; 5-Methylthio-D-ribose; L-alanine-D-glutamate; D-Arabinitol; Acetate; Adenine; Adenosine; 2-Oxoglutarate; beta-Alanine; D-Alanine; L-Alanine; D-Alanyl-D-alanine; AMP; L-Arabinose; L-Arginine; L-Asparagine; arsenite; L-Aspartate; (R)-3-Hydroxybutanoate; Biotin; Cobinamide; Cob(I)alamin; Cadmium; Cellobiose; Choline; Citrate; CMP; Cytosine; Cu+; L-Cysteine; Cytidine; Deoxyadenosine; dAMP; dCMP; Deoxycytidine; Ferrioxamine B (unloaded); Ferrioxamine E (unloaded); dGMP; Deoxyguanosine; Dihydroxyacetone; dIMP; Deoxyinosine; Deoxyribose; dTMP; dUMP; Deoxyuridine; Epimelibiose; Ethanolamine; Ferricoelichelin; Formate; D-Fructose; Fumarate; sn-Glycero-3-phosphocholine; sn-Glycero-3-phosphoethanolamine; Glycerophosphoglycerol; sn-Glycero-3-phospho-1-inositol; Glycerophosphoserine; D-Galactose; Galactosylglycerol; D-Gluconate; L-Glutamine; L-Glutamate; Glycine; D-Glyceraldehyde; Glycine betaine; Glycerol 3-phosphate; (R)-Glycerate; Glycerol; Glycolate; GMP; Guanosine; Guanine; L-Histidine; L-Homoserine; L-Idonate; L-Isoleucine; IMP; Indole; myo-Inositol; Inosine; D-Lactate; L-Lactate; L-Leucine; Lipoate; L-Lysine; D-Lyxose; L-Lyxose; L-Malate; Maltose; Maltoheptaose; Maltohexaose; Maltopentaose; Maltotriose; Maltotetraose; D-Mannose; Melibiose; Melibiitol; Methanol; L-Methionine; D-Mannitol; Nicotinate; NMN; Nitrite; Nitrate; Ornithine; Orotate; Phenylacetaldehyde; L-Phenylalanine; Propionate (n-C3:0); L-Proline; Putrescine; Pyridoxal; Pyridoxine; Pyruvate; Raffinose; D-Ribose; L-Rhamnose; D-Sorbitol; D-serine; L-Serine; Shikimate; Succinate; D-tartrate; Taurine; Thiamin; L-Threonine; Thymine; Thymidine; Trehalose; L-Tryptophan; L-Tyrosine; UMP; Uracil; Urea; Uridine; L-Valine.

Boundary reactions, extracellular, leaves the system: Vanillate; Xanthine; Xanthosine 5'-phosphate; Xanthosine; D-Xylose; Xylitol; tetraphenylphosphonium; Actinorhodin; ascorbate; CATECHOL; cyanate; 2-oxoethylphosphonate; enterobactin; chitobiose; Fe-enerobactin; Ferricytochrome c; fucose; fusaric acid; Oxidized glutathione; Heme O; 6,6'-dibromoindigo; Lipopolysaccharide; methylenomycin A; methylenomycin B; oleandomycin; oxalate:formate; SufBCD with two bound [2Fe-2S] clusters; SufBCD with bound [4Fe-4S] cluster; ethyl tellurac; dimethyl telluride; xylobiose.

Boundary reactions, extracellular, both ways: Calcium; Chloride; CO2; Co2+; Cu2+; Fe2+; D-Glucose; H2O; H+; potassium; magnesium; Mn2+; Molybdate; Sodium; Ammonium; nickel; O2; Phosphate; Sulfate; Tungstate; Zinc.